Pathway figure: Two CDC42 paralogs modulate Cryptococcus neoformans thermotolerance and morphogenesis under host physiological conditions
Paper: Two CDC42 paralogs modulate C. neoformans thermotolerance and morphogenesis under host physiological conditions. Elizabeth R. Ballou, et al. Mol Microbiol. ;75(3):763-780. PMC3685590, F9

Caption: Ras1 regulates mating, morphogenesis, and thermotolerance via a branched signaling pathway. In this work, we have investigated the contribution of Cdc42 paralogs to morphogenesis and thermotolerance. Based on data presented here, as well as previously published work, we propose a pathway in which Ras1 signals through multiple Rho-GTPases: Cdc42, Cdc420, Rac1, and Rac2; with Cdc42 and Rac1 playing the major roles, and Cdc420, and possibly Rac2, playing minor roles. Rac1 primarily is required for hyphal morphogenesis, and may act through Ste20 and Pak1 to organize the actin cytoskeleton during cytokinesis. Cdc42, and to a lesser extent Cdc420, organize the septins during cytokinesis, and play a role in actin organization during growth under stress conditions. We additionally propose the existence of multiple as yet uncharacterized GEFs, which may provide specificity to Ras1 Rho-GTPase-mediated signaling.
